Organism: Sphingopyxis alaskensis (strain DSM 13593 / LMG 18877 / RB2256) (Sphingomonas alaskensis)

Sub-pathway: CoA from (R)-pantothenate
Step 1 of 5: Type III pantothenate kinase, gene coaX (Sala_1294), UniProt Q1GTL4, EC 2.7.1.33
  (R)-pantothenate + ATP = (R)-4'-phosphopantothenate + ADP + H(+) [RHEA:16373]
  Cofactors: NH4(+), K(+)
  Location: Cytoplasm
  Function: Catalyzes the phosphorylation of pantothenate (Pan), the first step in CoA biosynthesis.
  Evidence for the pathway: by sequence model
Step 4 of 5: Phosphopantetheine adenylyltransferase, gene coaD (Sala_2193), UniProt Q1GR20, EC 2.7.7.3
  (R)-4'-phosphopantetheine + ATP + H(+) = 3'-dephospho-CoA + diphosphate [RHEA:19801]
  Cofactors: Mg(2+)
  Location: Cytoplasm
  Function: Reversibly transfers an adenylyl group from ATP to 4'-phosphopantetheine, yielding dephospho-CoA (dPCoA) and pyrophosphate.
  Evidence for the pathway: by sequence model

Pathway: coenzyme A biosynthesis (cofactor biosynthesis) in Sphingopyxis alaskensis (strain DSM 13593 / LMG 18877 / RB2256) (Sphingomonas alaskensis).
